Pathway: AMP biosynthesis via salvage pathway
Organism: Wolbachia sp. subsp. Drosophila simulans (strain wRi)

Class: Purine metabolism

Sub-pathway: AMP from ADP
Step 1 of 1: Adenylate kinase, gene adk (WRi_004990), UniProt C0R2Y9, EC 2.7.4.3
  AMP + ATP = 2 ADP [RHEA:12973]
  Location: Cytoplasm
  Function: Catalyzes the reversible transfer of the terminal phosphate group between ATP and AMP. Plays an important role in cellular energy homeostasis and in adenine nucleotide metabolism.
  Evidence for the pathway: by sequence model
